Reaction: UDP + quercetin 3-beta-gentiotrioside + H(+) = UDP-alpha-D-glucose + quercetin-3-gentiobioside
Mass and charge balanced.
Compounds:
- UDP (MNXM1102128; chebi:58223), C9H11N2O12P2, charge -3, SMILES O=C1C=CN([C@@H]2O[C@H](COP(=O)([O-])OP(=O)([O-])[O-])[C@@H](O)[C@H]2O)C(=O)N1
- quercetin 3-beta-gentiotrioside (MNXM114557; chebi:136780), C33H40O22, charge 0, SMILES O=C1C(O[C@@H]2O[C@H](CO[C@@H]3O[C@H](CO[C@@H]4O[C@H](CO)[C@@H](O)[C@H](O)[C@H]4O)[C@@H](O)[C@H](O)[C@H]3O)[C@@H](O)[C@H](O)[C@H]2O)=C(C2=CC(O)=C(O)C=C2)OC2=C1C(O)=CC(O)=C2
- H(+) (MNXM1; mnx:PROTON), H, charge 1, SMILES [H+]
- UDP-alpha-D-glucose (MNXM1364019; chebi:58885), C15H22N2O17P2, charge -2, SMILES O=C1C=CN([C@@H]2O[C@H](COP(=O)([O-])OP(=O)([O-])O[C@H]3O[C@H](CO)[C@@H](O)[C@H](O)[C@H]3O)[C@@H](O)[C@H]2O)C(=O)N1
- quercetin-3-gentiobioside (MNXM740350; metacycM:CPD-14820), C27H30O17, charge 0, SMILES O=C1C(O[C@@H]2O[C@H](CO[C@@H]3O[C@H](CO)[C@@H](O)C(O)[C@H]3O)[C@@H](O)[C@H](O)[C@H]2O)=C(C2=CC(O)=C(O)C=C2)OC2=C1C(O)=CC(O)=C2

The same reaction in each source database:
- MetaCyc: UDP-alpha-D-glucose + quercetin-3-gentiobioside => quercetin-3-gentiotrioside + UDP + H+
- ModelSEED: UDP-glucose + quercetin-3-gentiobioside = UDP + quercetin-3-gentiotrioside

Names: quercetin-3-gentiobioside 1,6-glucosyltransferase
EC numbers: 2.4.1
Source identifiers: MetaCyc RXN-13798, ModelSEED rxn48287
MetaNetX MNXR143873
